Possible Homo sapiens genes, matched automatically to the figure's text: EIF1B, RUNDC3A, RAD23A, FKBP8, GUK1, R3HDM4, EPB41, FBXO7, UBXN6, BCL2L1, GMPR, RBM38, CDC34, ADIPOR1, TRIM58, TNS1, SLC4A1, HAGH, DPM2, RNF10, ST6GALNAC4, OSBP2, EPB42, MYL4, GBP4, SELENBP1, IFIT3, ATP6V0C, GBP1, AHSP, CA1, ALAS2, GBP5, GRINA, RSAD2, GYPB, STAT1, NKG7, GZMH, GYPE, PRF1
Possible Mus musculus genes, matched automatically to the figure's text: Eif1b, Rundc3a, Rad23a, Fkbp8, Guk1, R3hdm4, Epb41, Fbxo7, Ubxn6, Bcl2l1, Gmpr, Rbm38, Cdc34, Adipor1, Trim58, Tns1, Slc4a1, Hagh, Dpm2, Rnf10, St6galnac4, Osbp2, Epb42, Myl4, Gbp4, Selenbp1, Ifit3, Atp6v0c, Ahsp, Alas2, Gbp5, Grina, Rsad2, Stat1, Nkg7, Prf1

Caption: Differentially expressed genes upon congenital neonatal human cytomegalovirus (HCMV) infection form distinct subnetworks. STRING Network analysis was performed on the 114 genes with the highest significant differential expression (absolute log2FC ≥ 1.58, adjusted p < 0.05) upon congenital neonatal HCMV infection (Inf-075). Network analysis reveals the presence of two interconnected subnetworks comprising erythrocyte-specific genes (erythrocyte network), cell metabolic genes, and cell-cycle genes (cell cycle), as well as a distinct and separate subnetwork of IFN-induced genes with antiviral activity (IFN response).
Paper: Genomic Programming of Human Neonatal Dendritic Cells in Congenital Systemic and In Vitro Cytomegalovirus Infection Reveal Plastic and Robust Immune Pathway Biology Responses. Widad Dantoft, et al. Front Immunol. 2017;8:1146. PMC5622154, F2
Pathway figure: Differentially expressed genes upon congenital neonatal human cytomegalovirus (HCMV) infection form distinct subnetworks
